MetaCyc pathway: chaetoglobosin A biosynthesis

9 reactions in ModelSEED biochemistry, ordered through shared intermediates.

1. rxn45795 | unnamed reaction | 9 NADPH + 3 S-Adenosyl-L-methionine + Acetyl-CoA + 13 H+ + 8 Malonyl-CoA + ACP <=> 7 H2O + 9 NADP + 9 CoA + 8 CO2 + 3 S-Adenosyl-homocysteine + CPD-17434
2. rxn44498 | unnamed reaction | ATP + NADPH + L-Tryptophan + H+ + CPD-17434 <=> H2O + NADP + PPi + AMP + ACP + prochaetoglobosin I
3. rxn41193 | prochaetoglobosin I oxygenase | O2 + Reduced flavin + prochaetoglobosin I <=> H2O + H+ + Flavin + prochaetoglobosin IV
4. rxn43434 | unnamed reaction | 2 O2 + 2 Reduced flavin + prochaetoglobosin IV <=> 2 H2O + 2 H+ + 2 Flavin + 20-dihydro-chaetoglobosin A
5. rxn45729 | 20-dihydro-chaetoglobosin A oxidase | O2 + H+ + NADH-P-OR-NOP + 20-dihydro-chaetoglobosin A <=> 2 H2O + NAD-P-OR-NOP + chaetoglobosin A
6. rxn42132 | unnamed reaction | 2 O2 + 2 Reduced flavin + prochaetoglobosin I <=> 2 H2O + 2 H+ + 2 Flavin + cytoglobosin D
7. rxn44600 | cytoglobosin D oxidase | O2 + H+ + NADH-P-OR-NOP + cytoglobosin D <=> 2 H2O + NAD-P-OR-NOP + chaetoglobosin J
8. rxn47083 | chaetoglobosin J monooxygenase | O2 + Reduced flavin + chaetoglobosin J <=> H2O + H+ + Flavin + chaetoglobosin A
9. rxn47925 | unnamed reaction | O2 + Reduced flavin + cytoglobosin D <=> H2O + H+ + Flavin + 20-dihydro-chaetoglobosin A

Classes: Alkaloid Biosynthesis; Nitrogen-Containing Secondary Compound Biosynthesis; Secondary Metabolite Biosynthesis